nitric oxide biosynthesis II (mammals) (MetaCyc pathway; reactions matched in BKMS-react)

- argininosuccinate synthase (EC 6.3.4.5) [Homo sapiens ASS1; Mus musculus Ass1; Saccharomyces cerevisiae S288C ARG1; Escherichia coli K-12 argG; Arabidopsis thaliana At4g24830; Bacillus subtilis subsp. subtilis str. 168 argG]: ATP + L-citrulline + L-aspartate = AMP + diphosphate + 2-(Nomega-L-arginino)succinate
   note: natural substrates
   ids: KEGG R01954; MetaCyc ARGSUCCINSYN-RXN; SABIO-RK 572; BRENDA BR142,BS408483
- argininosuccinate lyase (EC 4.3.2.1) [Homo sapiens ASL; Mus musculus Asl; Saccharomyces cerevisiae S288C ARG4; Escherichia coli K-12 argH; Arabidopsis thaliana At5g10920; Bacillus subtilis subsp. subtilis str. 168 argH]; adenylosuccinate lyase (EC 4.3.2.2) [Homo sapiens ADSL; Mus musculus Adsl; Saccharomyces cerevisiae S288C ADE13; Escherichia coli K-12 purB; Bacillus subtilis subsp. subtilis str. 168 purB]: 2-(Nomega-L-arginino)succinate = fumarate + L-arginine
   note: natural substrates
   ids: KEGG R01086; MetaCyc ARGSUCCINLYA-RXN; SABIO-RK 573; BRENDA BR3431
- nitric-oxide synthase (NADPH) (EC 1.14.13.39) [Homo sapiens NOS1, NOS2, NOS3; Mus musculus Nos1, Nos2, Nos3; Arabidopsis thaliana NOA1]; nitric-oxide synthase (flavodoxin) (EC 1.14.14.47) [Bacillus subtilis subsp. subtilis str. 168 nos]: 2 L-arginine + 3 NADPH + 3 H+ + 4 O2 = 2 L-citrulline + 2 nitric oxide + 3 NADP+ + 4 H2O
   note: multi-step reaction (see R00558+R00111)   NADH (see R10106); natural substrates, multi-step reaction
   ids: KEGG R00557; MetaCyc NITRIC-OXIDE-SYNTHASE-RXN; SABIO-RK 969; BRENDA BR52111,BS394886
Gene names in square brackets are Swiss-Prot proteins with that EC number.